Sorbitol-6-phosphate 2-dehydrogenase (srlD, b2705, UniProt P05707); also called Glucitol-6-phosphate dehydrogenase, Ketosephosphate reductase

Organism: Escherichia coli K-12 MG1655
EC: 1.1.1.140
General function: Involved in oxidoreductase activity
Specific function: D-sorbitol 6-phosphate + NAD(+) = D-fructose 6-phosphate + NADH

Pathways
Fructose and mannose metabolism (ec00051)

Metabolites
beta-D-Fructose 6-phosphate; Fructose 6-phosphate; Hydrogen ion; NAD; NADH; Sorbitol 6-phosphate; Sorbitol-6-phosphate

Gene Ontology
Function: binding; catalytic activity; oxidoreductase activity
Process: metabolic process; oxidation reduction

References
PMID 9278503, PMID 16738553, PMID 6384188, PMID 3553176, PMID 9205837